cysteine peptidase B
KEGG ortholog K13537
Symbol: CPB
EC: 3.4.22.-

Pathways:
* Leishmaniasis (map05140)
* African trypanosomiasis (map05143)

Functional classification:
* KEGG Orthology (KO) > Brite Hierarchies > Protein families: metabolism > Peptidases and inhibitors
* Peptidases and inhibitors > Cysteine peptidases > Family C1: papain family

References:
* Cameron P et al. Inhibition of lipopolysaccharide-induced macrophage IL-12 production by Leishmania mexicana amastigotes: the role of cysteine peptidases and the NF-kappaB signaling pathway. J Immunol 173:3297-304 (2004) doi:10.4049/jimmunol.173.5.3297
* Pollock KG et al. The Leishmania mexicana cysteine protease, CPB2.8, induces potent Th2 responses. J Immunol 170:1746-53 (2003) doi:10.4049/jimmunol.170.4.1746
